Effects of CYP2S1 depletion on arachidonic acid metabolism
A transcriptomic approach to elucidate the physiological significance of human cytochrome P450 2S1 in bronchial epithelial cells. Thushara W Madanayake, et al. BMC Genomics. 2013;14:833-833. PMC3884200, F4

The effects of CYP2S1 depletion on arachidonic acid metabolism. A simplified version of the cyclooxygenase pathway within the arachidonic acid metabolism pathway, focused on published cellular modulation of prostaglandin synthesis. Grey indicates no significant change in expression. Gold represents very low expression (i.e. base mean average value is <1.5). Shades of red and blue indicate a significant (p < 0.05) increase and decrease in expression in CYP2S1 depleted cells, respectively. Numerical values represent fold change in RNA-seq. * indicates the significant (p <0.05).

Candidate Homo sapiens genes, from OCR of the figure and alias matching: COX7A1, COX6A1, COX5B, PTGER1, COX7B2, PTGER4, COX15, COX6A2, COX6B1, PHGDH, COX4I1, COX8A, COX5A, COX7A2, COX4I2, COX6B2, COX17, COX10, PTGER3, COX7B, CYP2S1, COX8C, COX11
